6-methylquinoline
Homo sapiens, Comparative Toxicogenomics Database, MeSH C081445

6-methylquinoline results in increased activity of protein:
- ESR1 (PMID 30896932)

Effects on cell and tissue processes:
- 6-methylquinoline results in increased positive regulation of intracellular estrogen receptor signaling pathway, in Cell Line, Tumor (PMID 30896932)
